Arabidopsis thaliana: enzymatic reactions outside pathways, EC 3.1

Source: AraCyc

Reactions:
- H2O + a cutin => a cutin monomer (EC 3.1.1.74; 3.1.1.74-RXN)
   enzyme: cutinase, encoded by AT2G19010.2, AT2G19050.1, AT4G30140.1, AT2G19060.1; evidence: computational
- 1-stearoyl-sn-glycerol 3-phosphate + H2O => 1-stearoyl-sn-glycerol + phosphate (EC 3.1.3; RXN-19711)
   enzyme: 1-stearoyl-sn-glycerol 3-phosphate phosphatase, encoded by NPC3 (AT3G03520); evidence: experimental, PMID 20045079
- 1-18:1-2-16:0-monogalactosyldiacylglycerol + H2O => sn-1-lyso-2-16:0-monogalactosyldiacylglycerol + oleate + H+ (EC 3.1.1.26; RXN-14912)
   enzyme: galactolipase, encoded by AT3G61680.1, AT3G62590.1, AT1G02660.1; evidence: computational
- H2O + a chlorophyll => a chlorophyllide + phytol (EC 3.1.1.14; CHLOROPHYLLASE-RXN)
   enzyme: chlorophyllase, encoded by CLH2 (AT5G43860.1), CLH1 (AT1G19670.1); evidence: experimental, PMID 10611389
- 2-oxo-3-(5-oxofuran-2-ylidene)propanoate + H2O => 3-maleylpyruvate + H+ (EC 3.1.1.91; RXN-13371)
   enzyme: 2-oxo-3-(5-oxofuran-2-ylidene)propanoate lactonase, encoded by AT2G32520.2; evidence: computational
- a 1-phosphatidyl-1D-myo-inositol 3,4-bisphosphate + H2O => a 1-phosphatidyl-1D-myo-inositol 3-phosphate + phosphate (EC 3.1.3.66; 3.1.3.66-RXN)
   enzyme: phosphatidylinositol-3,4-bisphosphate 4-phosphatase, encoded by AT5G66020.1, AT3G51460.1, AT3G51830.1; evidence: computational
- 3-hydroxy-isobutanoyl-CoA + H2O => 3-hydroxy-isobutanoate + H+ + coenzyme A (EC 3.1.2.4; RXN-13721)
   enzyme: 3-hydroxyisobutyryl-CoA hydrolase, encoded by AT5G65940.1; located in peroxisome; evidence: computational
   enzyme: 3-hydroxyisobutyryl-CoA hydrolase, encoded by AT4G13360.1, AT2G30660.1, AT3G60510.3, AT1G06550.1, AT3G24360.1, AT2G30650.1; evidence: computational
   enzyme: 3-hydroxyisobutyryl-CoA hydrolase, encoded by AT4G31810.1; located in mitochondrion; evidence: computational
- pheophytin b + H2O => H+ + pheophorbide b + phytol (EC 3.1.1.14; RXN-12686)
   enzyme: chlorophyllase, encoded by AT4G36530.2, AT4G25290.1, AT5G19850.1, AT5G38520.2; evidence: computational
   enzyme: pheophytinase b, encoded by AT5G13800.3; evidence: computational
- 5-phospho-α-D-ribose 1,2-cyclic phosphate + H2O => D-ribofuranose 2,5-bisphosphate + H+ (EC 3.1.4.57; RXN-14995)
   enzyme: AT2G13840.1, encoded by AT2G13840.1; evidence: computational
- S-(2-hydroxyacyl)glutathione + H2O => glutathione + a 2-hydroxy carboxylate (EC 3.1.2.6; RXN-7919)
   enzyme: hydroxyacylglutathione hydrolase, encoded by GLX2-5 (AT2G31350.1), AT1G06130.1, AT1G25375.1, GLX2-1 (AT2G43430.1), GLX2-2 (AT3G10850.1), AT4G33540.1; evidence: computational
- a myristoyl-[acp] + H2O => a soluble [acyl-carrier protein] + myristate + H+ (EC 3.1.2.14; RXN-10727; location: plastid stroma, cytosol)
   enzyme: acyl-lipid thioesterase, encoded by AT1G35290; evidence: experimental, PMID 24214063
   enzyme: oleoyl-[acyl-carrier-protein] hydrolase, encoded by AT1G66550.1; evidence: computational
- 6-O-cis-keto-mycolyl-trehalose 6-phosphate + H2O => trehalose-cis-keto-mono-mycolate + phosphate (EC 3.1.3.12; RXN1G-1438)
   enzyme: trehalose-phosphatase, encoded by TPPA (AT5G51460.3); evidence: computational
- a 1-acyl-sn-glycerol 3-phosphate + H2O => a 1-acyl-sn-glycerol + phosphate (EC 3.1.3; RXNQT-4375)
   enzyme: AT2G26870.1, encoded by AT2G26870.1
   enzyme: 2-lysophosphatidate phosphatase, encoded by NPC3 (AT3G03520); evidence: experimental, PMID 20045079
   enzyme: AT3G48610.1, encoded by AT3G48610.1
- H2O + 3-phospho-D-glycerate => D-glycerate + phosphate (EC 3.1.3.38; 3-PHOSPHOGLYCERATE-PHOSPHATASE-RXN)
   enzyme: 3-phospho-D-glycerate phosphatase, encoded by PAP26 (AT5G34850.1); evidence: experimental, PMID 20545876. Note: The described activity is based on the characterization of the intracellular PAP26-V homodimeric enzyme complex [PMID 16963519].
- D-gluconate 6-phosphate + H2O => D-gluconate + phosphate (EC 3.1.3; RXN0-5185)
   enzyme: 6-phospho D-gluconate phosphatase, encoded by PAP12 (AT2G27190.1); evidence: experimental, PMID 20545876
   enzyme: 6-phospho D-gluconate phosphatase, encoded by PAP26 (AT5G34850.1); evidence: experimental, PMID 20545876. Note: The described activity is based on the characterization of the intracellular PAP26-V homodimeric enzyme complex [PMID 16963519].
- 5-(methylthio)-2,3-dioxopentyl 1-phosphate + H2O => H+ + 1,2-dihydroxy-5-(methylthio)pent-1-en-3-one + phosphate (EC 3.1.3.77; 3.1.3.77-RXN)
   enzyme: acireductone synthase, encoded by AT5G53850.5; evidence: computational
- a 1-phosphatidyl-1D-myo-inositol 4,5-bisphosphate + H2O => a 1-phosphatidyl-1D-myo-inositol 4-phosphate + phosphate (EC 3.1.3.36; PHOSPHATIDYLINOSITOL-BISPHOSPHATASE-RXN)
   enzyme: phosphoinositide 5-phosphatase, encoded by AT5G04980.2, 5PTase13 (AT1G05630.1), AT5G65090.1, AT2G37440.1, AT3G63240.1, AT1G65580.1; evidence: computational
   enzyme: PI(4,5)P2phosphoinositide 5-phosphatase, encoded by 5PTase7 (AT2G32010.1); evidence: computational, experimental, PMID 21677096
   enzyme: PI(4,5)P2phosphoinositide 5-phosphatase, encoded by 5PTase14 (AT2G31830.2); activated by Mg2+; Km a 1-phosphatidyl-1D-myo-inositol 4,5-bisphosphate 101 µM; evidence: computational, experimental, PMID 15574849. Note: The Vmax with a 1-phosphatidyl-1D-myo-inositol 4,5-bisphosphate is 468 pmol/µg/min [PMID 15574849].
   enzyme: PI(4,5)P2phosphoinositide 5-phosphatase, encoded by AT2G01900.3; evidence: computational
   enzyme: phosphatidylinositol-4,5-bisphosphate 5-phosphatase, encoded by AT1G47510.1; evidence: computational, experimental, PMID 15181205
- vinyl acetate + H2O => allyl alcohol + formate (EC 3.1.1; RXN-12087)
   enzyme: hydrolase activity, acting on ester bonds, encoded by AT1G54000.1, AT1G54030.1, AT1G54010.1; evidence: computational
   enzyme: AT3G14210.1, encoded by AT3G14210.1; evidence: computational
   enzyme: AT3G14220.1, encoded by AT3G14220.1; evidence: computational
   enzyme: AT1G54020.2, encoded by AT1G54020.2; evidence: computational
- a sugar phosphate + H2O => a sugar + phosphate (EC 3.1.3.23; SUGAR-PHOSPHATASE-RXN)
   enzyme: sugar-phosphatase, encoded by AT2G25870.1; evidence: computational
- 1-phosphatidyl-1D-myo-inositol 3,4,5-trisphosphate + H2O => a 1-phosphatidyl-1D-myo-inositol 4,5-bisphosphate + phosphate (EC 3.1.3.67; 3.1.3.67-RXN)
   enzyme: phosphatidylinositol-3,4,5-trisphosphate 3-phosphatase, encoded by AT5G39400.1, AT3G19420.1, AT3G50110.1; evidence: computational
- 1-oleyl-2-lyso-phosphatidate + H2O => 1-oleoyl-sn-glycerol + phosphate (EC 3.1.3; RXN-19707)
   enzyme: 1-oleoyl-sn-glycerol 3-phosphate phosphatase, encoded by NPC3 (AT3G03520); evidence: experimental, PMID 20045079
- a pectin + n H2O => a pectate + n methanol (EC 3.1.1.11; PECTINESTERASE-RXN)
   enzyme: pectinesterase, encoded by AT4G02250.1, AT1G23200.1, AT3G60730.1, AT4G25260.1, AT3G05610.1, AT2G47050.1, AT3G47670.1, AT1G14890.1, AT1G23205.1, AT2G47670.1, AT5G07430.1, AT3G05620.1, AT3G29090.1, AT5G51500.1, AT2G47030.1, AT2G36710.1, AT5G51490.1, AT4G33220.1, AT4G00080.1, AT1G62760.1, AT2G47280.1, AT5G26810.1, AT4G12390.1, AT2G01610.1, AT1G05310.1, AT5G04970.1, AT2G36700.1, AT3G62820.1, AT4G02300.1, AT3G59010.1, AT3G36659.1, AT3G10710.1, AT4G33230.1, AT1G11370.1, AT3G43270.1, AT3G47380.1, AT1G02810.1, AT2G47340.1, AT3G14300.1, AT2G47550.1, AT5G51520.1, AT2G45220.1, AT4G00190.1, AT3G42160.1, AT1G48020.1, AT1G44980.1, AT5G49180.1, AT2G26450.1, AT5G64640.1, AT1G55770.1, AT3G17060.1, AT2G43050.1, AT5G07420.1, AT2G47040.1, AT1G10770.1, AT3G47400.1, AT4G03930.1, AT3G24130.1, AT5G46940.1, AT2G19150.1, AT5G61680.1, AT3G06830.1, AT5G62350.1, AT3G27980.1, AT5G18990.1, AT1G02550.1, AT5G04960.1, AT5G07410.1, AT5G47500.1, AT5G27870.1, AT3G10720.2, AT1G53840.1, AT3G62170.1, AT4G02320.1, AT1G62770.1, AT5G19730.1, AT5G62360.1, AT4G25250.1, AT1G11590.1; evidence: computational
   enzyme: pectin methylesterase, encoded by AT3G62180.2, AT3G49220.3, AT5G20740.2, AT3G28922.1, AT3G14310.1, AT5G53370.2, AT4G15980.2, AT5G20860.2, AT5G09760.2, AT1G70720.2, AT2G21610.2, AT1G11580.2; evidence: computational
   enzyme: pectinesterase, encoded by AT1G53830.1; evidence: computational, PMID 8666246
   enzyme: pectinesterase, encoded by AT2G26440.1, AT4G02330.1; evidence: computational, experimental, PMID 15465053
   enzyme: pectinesterase, encoded by AT1G69940.1; evidence: computational, experimental, PMID 16564517
   enzyme: pectinesterase, encoded by AT5G55590.1; evidence: computational, experimental, PMID 16980565
- an N-acyl-neuraminate 9-phosphate + H2O => an N-acyl-neuraminate + phosphate (EC 3.1.3.29; N-ACYLNEURAMINATE-9-PHOSPHATASE-RXN)
   enzyme: N-acylneuraminate-9-phosphatase, encoded by AT2G41250.1; evidence: computational
- ecdysone 22-phosphate + H2O => ecdysone + phosphate (EC 3.1.3; RXN-14766)
   enzyme: ecdysone-phosphate phosphatase, encoded by AT3G60420.1, AT3G60415.1, AT3G60450.2; evidence: computational
- β-D-fructofuranose 1-phosphate + H2O => β-D-fructofuranose + phosphate (EC 3.1.3; RXN0-5186)
   enzyme: AT4G39970.1, encoded by AT4G39970.1; evidence: computational
- a phosphatidylcholine + H2O => a 1-acyl-sn-glycero-3-phosphocholine + α-linolenate (EC 3.1.1.4; RXN-1501)
   enzyme: phospholipase A2</small, encoded by dad1 (AT2G44810.1); located in chloroplast; evidence: computational
   enzyme: AT2G44810.2, encoded by AT2G44810.2
- a feruloyl-polysaccharide + H2O => ferulate + a polysaccharide + H+ (EC 3.1.1.73; 3.1.1.73-RXN)
   enzyme: feruloyl esterase, encoded by AT3G47560.2, AT3G47590.1, AT2G19550.1, AT1G29840.1; evidence: computational
   enzyme: 4-hydroxy-3-methoxycinnamoyl-sugar hydrolase, encoded by AT4G13550.2, AT5G11910.4; evidence: computational
- acetylxylan + n H2O => xylan + n acetate (EC 3.1.1.72; 3.1.1.72-RXN)
   enzyme: acetylxylan esterase, encoded by AT4G34215.1; evidence: computational
- adenosine 3',5'-bisphosphate + H2O => phosphate + AMP (EC 3.1.3.7; 325-BISPHOSPHATE-NUCLEOTIDASE-RXN)
   enzyme: 3'(2'),5'-bisphosphate nucleotidase, encoded by AT3G14890.1, AT4G05090.1, AT5G09290.1, AT5G54390.1, AT5G63990.1; evidence: computational
   enzyme: 3'(2'),5'-bisphosphate nucleotidase, encoded by AT5G63980.1; evidence: computational, experimental, PMID 8721754
   enzyme: 3'(2'),5'-bisphosphate nucleotidase, encoded by AT5G64000.1; evidence: computational, experimental, PMID 10205895
- a 1-phosphatidyl-1D-myo-inositol 3-phosphate + H2O => a 1-phosphatidyl-1D-myo-inositol + phosphate (EC 3.1.3.64; PHOSPHATIDYLINOSITOL-3-PHOSPHATASE-RXN)
   enzyme: phosphatidylinositol-3-phosphatase, encoded by AT3G10550.1; evidence: experimental, PMID 19901554
   enzyme: phosphatidylinositol-3-phosphatase, encoded by AT5G04540.1; evidence: computational
- 5-phospho-α-D-ribose 1,2-cyclic phosphate + H2O => H+ + α-D-ribose 1,5-bisphosphate (EC 3.1.4.55; RXN0-6710)
   enzyme: phosphoribosyl 1,2-cyclic phosphodiesterase, encoded by AT4G03610.4, AT3G13800.1; evidence: computational
- an acyl-CoA + H2O => coenzyme A + a carboxylate + H+ (EC 3.1.2.20; ACYL-COA-HYDROLASE-RXN)
   enzyme: acyl-CoA hydrolase, encoded by AT2G30720.1, AT5G48370.1, AT1G04290.1, AT2G29590.1, AT3G61200.1, AT3G16175.1, AT4G00520.2, AT1G52191.1; evidence: computational
   enzyme: acyl-CoA thioesterase, encoded by AT1G01710.1; evidence: experimental, PMID 14660652
- H2O + D-ribofuranose 2,5-bisphosphate => D-ribofuranose 5-phosphate + phosphate (EC 3.1.4.57; RXN-14996)
   enzyme: AT2G13840.1, encoded by AT2G13840.1; evidence: computational
- glycerol 1-phosphate + H2O => glycerol + phosphate (EC 3.1.3.21; GLYCEROL-1-PHOSPHATASE-RXN)
   enzyme: glycerol-1-phosphatase, encoded by AT5G57440.1, AT4G25840.1; evidence: computational
- a 2-acylglycerol + H2O => glycerol + a fatty acid + H+ (EC 3.1.1.79; RXN-7952)
   enzyme: 2-monoacylglycerol acylhydrolase, encoded by AT2G31100.1, AT4G18550.2, AT1G06250.1; evidence: computational
- methylsalicylate + H2O => H+ + salicylate + methanol (EC 3.1.1.1; RXNQT-4366)
   enzyme: methyl salicylate methylesterase, encoded by AT2G23600.1; inhibited by salicylate; evidence: experimental, PMID 18467465, 18643994. Note: The methylsalicylate esterase activity of this enzyme is inhibited by SA. The MeSA esterase activity of this enzyme is 1.77 +/- 4.24 nmol min^-1 ug^-1 in vitro [PMID 18643994].
   enzyme: Carboxylesterase, encoded by AT4G37140.1, AT2G23590.1, AT2G23600.2, AT2G23550.4; evidence: computational
   enzyme: methyl salicylate methylesterase, encoded by AT2G23560.1; inhibited by salicylate; evidence: experimental, PMID 18467465. Note: The methylsalicylate esterase activity of this enzyme is inhibited by SA. It has a higher preference for MeIAA but still seems reasonably active with MeSA, too [PMID 18643994]. The MeSA esterase activity of this enzyme is 12.82 +/- 12.2 nmol min^-1 ug^-1 in vitro [PMID 18643994].
   enzyme: methyl salicylate methylesterase, encoded by AT2G23620.1; evidence: experimental, PMID 18467465, 18643994. Note: The methylsalicylate esterase activity of this enzyme is inhibited by SA. The MeSA esterase activity of this enzyme is 28.92 +/- 4.73 nmol min^-1 ug^-1 in vitro [PMID 18643994].
   enzyme: methyl salicylate methylesterase, encoded by AT2G23580.1; inhibited by salicylate; evidence: experimental, PMID 18467465, 18643994. Note: The methylsalicylate esterase activity of this enzyme is inhibited by SA. The MeSA esterase activity of this enzyme is 16.07 +/- 4.75 nmol min^-1 ug-1 [PMID 18643994] in vitro.
   enzyme: methyl salicylate methylesterase, encoded by AT4G37150.1; inhibited by salicylate; evidence: experimental, PMID 18467465, 18643994. Note: The methylsalicylate esterase activity of this enzyme is inhibited by SA. It has a higher preference for MeIAA but still seems reasonably active with MeSA, too [PMID 18643994]. The MeSA esterase activity of this enzyme is 25.88 +/- 5.71 nmol min^-1 ug^-1 in vitro [PMID 18643994].
   enzyme: carboxylesterase, encoded by AT2G23570.1; evidence: computational
- L-threonine 3-O-phosphate + H2O => L-threonine + phosphate (EC 3.1.3; RXN-14505)
   enzyme: purple acid phosphatase, encoded by AT4G13700.1; evidence: experimental, PMID 16244908
- H2O + β-D-glucose 6-phosphate => phosphate + β-D-glucopyranose (EC 3.1.3.58; GLUCOSE-6-PHOSPHATASE-RXN)
   enzyme: β-D-glucose 6-phosphate phosphatase, encoded by PAP26 (AT5G34850.1); evidence: experimental, PMID 20545876. Note: The described activity is based on the characterization of the intracellular PAP26-V homodimeric enzyme complex [PMID 16963519].
- 4-nitrophenyl phosphate + H2O => phosphate + 4-nitrophenol + H+ (EC 3.1.3.41; 4-NITROPHENYLPHOSPHATASE-RXN)
   enzyme: 4-nitrophenyl phosphate phosphatase, encoded by PAP12 (AT2G27190.1); evidence: experimental, PMID 20545876
   enzyme: 4-nitrophenyl phosphate phosphatase, encoded by PAP26 (AT5G34850.1); evidence: experimental, PMID 20545876, 20348213. Note: The described activity is based on the characterization of the intracellular PAP26-V homodimeric enzyme complex [PMID 16963519].
- 6-O-trans-keto-mycolyl-trehalose 6-phosphate + H2O => trehalose-trans-keto-mono-mycolate + phosphate (EC 3.1.3.12; RXN1G-1439)
   enzyme: trehalose-phosphatase, encoded by TPPA (AT5G51460.3); evidence: computational
- 17-O-acetylnorajmaline + H2O <=> norajmaline + acetate + H+ (EC 3.1.1.80; RXN-8220)
   enzyme: acetylnorajmaline esterase, encoded by AT5G03610.1; evidence: computational
- 1-phosphatidyl-1D-myo-inositol 3,4,5-trisphosphate + H2O => a 1-phosphatidyl-1D-myo-inositol 3,4-bisphosphate + phosphate (EC 3.1.3.86; RXN-10036)
   enzyme: hydrolase, encoded by AT2G37440.1, AT5G65090.1, AT3G63240.1, AT5G04980.2; evidence: computational
   enzyme: PI(3,4,5)P3 5-phosphatase, encoded by 5PTase14 (AT2G31830.2); activated by Mg2+; Km 1-phosphatidyl-1D-myo-inositol 3,4,5-trisphosphate 211 µM; evidence: experimental, PMID 15574849. Note: The Vmax with 1-phosphatidyl-1D-myo-inositol 3,4,5-trisphosphate is 235 pmol/µg/min [PMID 15574849].  As of 2010, PI(3,4,5)P3 had not been identified in plants so it is unclear whether this in vitro activity has any biological relevance [PMID 21189293].
   enzyme: PI(3,4,5)P3 5-phosphatase, encoded by 5PTase7 (AT2G32010.1); evidence: experimental, PMID 21677096
   enzyme: PI(3,4,5)P3 5-phosphatase, encoded by AT2G01900.3; evidence: computational
   enzyme: PI(3,4,5)P3 5-phosphatase, encoded by AT1G47510.1; activated by Mg2+; evidence: experimental, PMID 15181205. Note: The Vmax with 1-phosphatidyl-1D-myo-inositol 3,4,5-trisphosphate is 235 pmol/µg/min [PMID 15574849].  As of 2010, PI(3,4,5)P3 had not been identified in plants so it is unclear whether this in vitro activity has any biological relevance [PMID 21189293].
- 1-palmitoyl-2-linoleoyl-phosphatidylcholine + H2O => 1-18:2-lysophosphatidylcholine + palmitate + H+ (EC 3.1.1.32; RXN-12430)
   enzyme: 1-16:0-2-18:2-phosphatidylcholine sn-1 acylhydrolase, encoded by AT2G31100.1, AT4G18550.2, AT1G06250.1; evidence: computational
- a 6-phosphogluco-amylopectin + n H2O => a 6-phosphogluco-amylopectin + n phosphate (EC 3.1.3; RXN-12217)
   enzyme: 6-phosophogluco-starch phosphatase, encoded by AT3G52526.2; evidence: computational
   enzyme: glucan phosphatase, encoded by SEX4 (AT3G52180.1); evidence: computational
   enzyme: AT3G01510.1, encoded by AT3G01510.1; evidence: computational
   enzyme: phosphoric monoester hydrolase, encoded by AT3G10940.1; evidence: computational
- a sphingomyelin + H2O => a ceramide + phosphocholine + H+ (EC 3.1.4.12; SPHINGOMYELIN-PHOSPHODIESTERASE-RXN)
   enzyme: sphingomyelin phosphodiesterase, encoded by AT5G47400.1; evidence: computational
- a 1,3-diglyceride + H2O => a monoglyceride + a fatty acid (EC 3.1.1; RXN-12433)
   enzyme: 1,3-diacylglycerol acylhydrolase, encoded by AT1G06250.1, AT2G31100.1, AT4G18550.2; evidence: computational
- a nucleotide + H2O => a nucleoside + phosphate (EC 3.1.3.31; NUCLEOTIDASE-RXN)
   enzyme: nucleotidase, encoded by AT5G63980.1; evidence: computational
- O-phosphoethanolamine + H2O => ethanolamine + phosphate (EC 3.1.3.75; RXN-7948)
   enzyme: phosphoethanolamine/phosphocholine phosphatase, encoded by AT1G17710.1; evidence: computational
- a methyl jasmonate + H2O => a jasmonate + methanol + H+ (EC 3.1.1.1; RXN-10767)
   enzyme: Carboxylesterase, encoded by AT4G37140.1, AT2G23600.2, AT2G23590.1; evidence: computational
   enzyme: methyl jasmonate methylesterase, encoded by AT2G23600.1, AT2G23620.1; evidence: experimental, PMID 18643994, 18467465
   enzyme: methyl jasmonate methylesterase, encoded by AT4G37150.1; evidence: experimental, PMID 18467465, 18643994
   enzyme: methyl jasmonate methylesterase, encoded by AT3G50440.1, AT4G16690.1, AT2G23610.1; evidence: experimental, PMID 18467465
- cis-dienelactone + H2O => H+ + 2-maleylacetate (EC 3.1.1.45; CARBOXYMETHYLENEBUTENOLIDASE-RXN)
   enzyme: dienelactone hydrolase, encoded by AT1G35420.2; evidence: computational
- 1-palmitoylglycerol 3-phosphate + H2O => 1-palmitoyl-sn-glycerol + phosphate (EC 3.1.3; RXN-19710)
   enzyme: 1-palmitoyl-sn-glycerol 3-phosphate phosphatase, encoded by NPC3 (AT3G03520); evidence: experimental, PMID 20045079
- a phosphate monoester + H2O => an alcohol + phosphate (EC 3.1.3.1; ALKAPHOSPHA-RXN)
   enzyme: alkaline phosphatase, encoded by AT5G42370.2; evidence: computational
- (9S,10S)-10-hydroxy-9-(phosphonooxy) octadecanoate + H2O => (9S,10S)-9,10-dihydroxyoctadecanoate + phosphate (EC 3.1.3.76; 3.1.3.76-RXN)
   enzyme: Lipid-phosphate phosphatase, encoded by AT1G79790.2; evidence: computational
   enzyme: lipid-phosphate phosphatase, encoded by AT1G15490.1, AT5G02970.1, AT1G52750.1; evidence: computational
- H2O + dipalmitoyl phosphatidate <=> phosphate + 1,2-dipalmitoylglycerol (EC 3.1.3.4; RXNQT-4395)
   enzyme: dimalmitoyl-phosphatidic acid phosphatase, encoded by LPPγ (AT5G03080.1); inhibited by Mg2+; located in chloroplast; evidence: experimental, PMID 17652095
   enzyme: dipalmitoyl-phosphatidic acid phosphatase, encoded by LPPε2 (AT5G66450.1), LPPε1 (AT3G50920.1); inhibited by Mg2+; located in chloroplast; evidence: experimental, PMID 17652095
- 6-O-cis-methoxy-mycolyl-trehalose 6-phosphate + H2O => trehalose-cis-methoxy-mono-mycolate + phosphate (EC 3.1.3.12; RXN1G-1436)
   enzyme: trehalose-phosphatase, encoded by TPPA (AT5G51460.3); evidence: computational
- tributyrin + H2O => H+ + 1,2-dibutyrin + butanoate (EC 3.1.1.3; RXN-12086)
   enzyme: triacylglycerol lipase, encoded by AT3G14220.1, AT1G54030.1, AT1G54000.1, AT3G14210.1, AT1G54010.1, AT1G54020.2; evidence: computational
- a 1,2-diacyl-3-O-(β-D-galactopyranosyl)-sn-glycerol + 2 H2O => 2 carboxylate + 3-β-D-galactosyl-sn-glycerol + 2 H+ (EC 3.1.1.26; GALACTOLIPASE-RXN)
   enzyme: galactolipase, encoded by AT1G51440.1; evidence: experimental, PMID 19682287
   enzyme: galactolipase, encoded by AT1G05800.1; located in chloroplast; evidence: computational
   enzyme: galactolipase, encoded by AT1G30370.1; evidence: computational
   enzyme: galactolipase, encoded by AT1G06800.1, AT2G31690.1, AT4G16820.1, AT2G30550.2; located in chloroplast; evidence: experimental, PMID 19682287
- a phenyl acetate + H2O => a phenol + acetate + H+ (EC 3.1.1.2; ARYLESTERASE-RXN)
   enzyme: arylesterase, encoded by AT3G54240.1; evidence: computational
- myristoyl-CoA + H2O => H+ + myristate + coenzyme A (EC 3.1.2.2; RXN-9626)
   enzyme: acyl-CoA thioesterase, gene not recorded; evidence: experimental, PMID 14660652
- 4-sulfomuconolactone + H2O => 2-maleylacetate + sulfite + 2 H+ (EC 3.1.1.92; RXN-9733)
   enzyme: AT2G35450.1, encoded by AT2G35450.1; evidence: computational
- a 1-acyl-sn-glycero-3-phosphocholine + H2O => a carboxylate + sn-glycero-3-phosphocholine + H+ (EC 3.1.1.5; LYSOPHOSPHOLIPASE-RXN)
   enzyme: lysophospholipase, encoded by AT1G52695.1, AT3G15650.2, AT1G52700.2, AT5G20060.1, AT1G51300.2; evidence: computational
- 17-O-acetylajmaline + H2O <=> ajmaline + acetate + H+ (EC 3.1.1.80; RXN-8222)
   enzyme: acetylajmaline esterase, encoded by AT5G03610.1; evidence: computational
- a myo-inositol monophosphate + H2O => myo-inositol + phosphate (EC 3.1.3.25; RXN-10949)
   enzyme: inositol-phosphate phosphatase, encoded by AT1G31190.1, VTC4 (AT3G02870.1); evidence: computational
   enzyme: myo-inositol-monophosphate monophosphatase, encoded by AT4G39120.2; evidence: computational
   enzyme: inositol-phosphate phosphatase, encoded by HISN7 (AT4G39120.1); located in chloroplast; evidence: computational
- a 1,2-diacyl-sn-glycerol + H2O => a monoglyceride + a fatty acid (EC 3.1.1; RXN-12434)
   enzyme: 1,2-diacylglycerol acylhydrolase, encoded by AT1G06250.1, AT4G18550.2, AT2G31100.1; evidence: computational
- a 6-phosphogluco-3-phosphogluco-amylopectin + m+q H2O => a 6-phosphogluco-3-phosphogluco-amylopectin + m+q phosphate (EC 3.1.3; RXN-12218)
   enzyme: AT3G01510.1, encoded by AT3G01510.1; evidence: computational
   enzyme: 6-phosophogluco-3-phosphogluco-starch phosphatase, encoded by AT3G52526.2; evidence: computational
   enzyme: glucan phosphatase, encoded by SEX4 (AT3G52180.1); evidence: computational
   enzyme: phosphoric monoester hydrolase, encoded by AT3G10940.1; evidence: computational
- L(or D)-O-phosphoserine + H2O + H+ => serine + phosphate (EC 3.1.3.3; PSERPHOSPHA-RXN)
   enzyme: phosphoserine phosphatase, encoded by AT1G08940.1, AT5G04120.1, AT3G50520.1; evidence: computational
   enzyme: purple acid phosphatase, encoded by AT4G13700.1; evidence: experimental, PMID 16244908
   enzyme: phosphoserine phosphatase, encoded by AT1G18640.2; evidence: experimental, PMID 10196182
- a ribonucleoside 5'-monophosphate + H2O => a ribonucleoside + phosphate (EC 3.1.3.5; 5-NUCLEOTID-RXN)
   enzyme: pyrimidine nucleotidase, encoded by AT2G38680.1, AT2G23890.2; evidence: computational
   enzyme: 5'-nucleotidase, encoded by AT4G14930.1, AT5G48960.1, AT1G75210.1, AT1G72880.1; evidence: computational
- 6-O-α-mycolyl-trehalose 6-phosphate + H2O => α, α'-trehalose 6-α-mycolate + phosphate (EC 3.1.3.12; RXN1G-1435)
   enzyme: trehalose-phosphatase, encoded by TPPA (AT5G51460.3); evidence: computational
- a carboxylic ester + H2O => an alcohol + a carboxylate + H+ (EC 3.1.1.1; CARBOXYLESTERASE-RXN)
   enzyme: carboxylesterase, encoded by AT3G14225.1, AT3G27320.1, AT1G53990.1, AT1G49640.1, AT3G52430.1, AT3G48090.1, AT3G05120.1, AT5G19630.1, AT3G63010.1, AT5G27320.1, AT3G10870.1, AT2G03550.1, AT3G48700.1, AT2G36325.1, AT3G48080.1, AT4G22300.1, AT3G29770.1, AT1G69240.1, AT1G49650.1, AT5G16080.1, AT2G45600.1, AT2G45610.1, AT5G06570.3, AT1G53920.1, AT5G40990.1, AT4G22305.1, AT1G53970.1, AT1G68620.1, AT1G19190.1, AT1G47480.1, AT5G53050.4, AT5G14310.1, AT1G53940.2; evidence: computational
   enzyme: carboxylesterase, encoded by AT5G14930.2; evidence: experimental, PMID 11971136
   enzyme: carboxylesterase, encoded by AT3G48690.1; evidence: experimental, PMID 17519238
   enzyme: carboxylesterase, encoded by AT5G23530.1, AT5G62180.1; evidence: experimental, PMID 17270225
   enzyme: carboxylic ester hydrolase, encoded by AT1G53940.1; evidence: experimental, PMID 19146828
   enzyme: carboxylesterase, encoded by AT1G49660.1; evidence: experimental, PMID 17270225, 17519238
- an ecdysteroid 22-phosphate + H2O => an ecdysteroid + phosphate (EC 3.1.3; RXN-14734)
   enzyme: ecdysteroid-phosphate phosphatase, encoded by AT3G60415.1, AT3G60420.1, AT3G60450.2; evidence: computational
- phytate + H2O => a D myo-inositol penta kis phosphate + phosphate (EC 3.1.3.62; RXN-7920)
   enzyme: purple acid phosphatase, encoded by AT4G13700.1; evidence: experimental, PMID 16244908
   enzyme: multiple inositol-polyphosphate phosphatase, encoded by AT1G09870.1; evidence: computational
- a ribonucleoside 2',3'-cyclic phosphate + H2O => a ribonucleoside 2'-phosphate + H+ (EC 3.1.4.37; 3.1.4.37-RXN)
   enzyme: 2',3'-cyclic-nucleotide 3'-phosphodiesterase, encoded by AT1G07910.2; evidence: computational
   enzyme: 2',3'-cyclic-nucleotide 3'-phosphodiesterase, encoded by AT1G07910.1; evidence: experimental, PMID 16428247
- 6-O-trans-methoxy-mycolyl-trehalose 6-phosphate + H2O => trehalose-trans-methoxy-mono-mycolate + phosphate (EC 3.1.3.12; RXN1G-1437)
   enzyme: trehalose-phosphatase, encoded by TPPA (AT5G51460.3); evidence: computational
- H2O + phosphoenolpyruvate => phosphate + pyruvate (EC 3.1.3.60; PHOSPHOENOLPYRUVATE-PHOSPHATASE-RXN)
   enzyme: phosphoenolpyruvate phosphatase, encoded by PAP12 (AT2G27190.1); activated by Mg2+; inhibited by Zn2+; evidence: experimental, PMID 20545876
   enzyme: phosphoenolpyruvate phosphatase, encoded by PAP26 (AT5G34850.1); activated by Ba2+, Mg2+, Co2+, Mn2+; inhibited by Cu2+, phosphate, Zn2+, Fe2+; Km phosphoenolpyruvate 800 µM; evidence: experimental, PMID 20545876, 16963519, 20348213. Note: The described activity is based on the characterization of the intracellular PAP26-V homodimeric enzyme complex [PMID 16963519]. Mg2+ is the preferred activator. phosphate is an inhibitor of this enzymatic activity with a I50 of 2.1 mM [PMID 16963519].
   enzyme: phosphoenolpyruvate phosphatase, encoded by PAP26 (AT5G34850.1); Km phosphoenolpyruvate 178 µM; evidence: experimental, PMID 20545876. Note: The secreted S1 glycosylated form has a Km for PEP of 178 µM while the secreted S2 form has a Km of 178 µM [PMID 20545876]. The secreted S1 glycoform appeared to be about three times more abundant than the secreted S2 glycoform in heterotrophic Arabidopsis cell cultures [PMID 20545876].  The secreted forms appear to have a higher affinity for PEP than the intracellular complex.
